EC 1.1.1.205: IMP dehydrogenase (BRENDA) (part 11 of 15)
Function in Campylobacter jejuni: malfunction (the inhibition of IMPDH leads to the depletion of the guanine nucleotide pool, which blocks proliferation) [Makowska-Grzyska 2015a]; metabolism (the enzyme catalyzes the first and rate-limiting step in guanine nucleotide biosynthesis) [Makowska-Grzyska 2015a]; the enzyme has two essential but mutually exclusive conformations, an open conformation that accommodates both the substrate and cofactor during the dehydrogenase step, and a closed conformation where a mobile flap (referred to as the active site flap) moves into the cofactor-binding site for the hydrolysis of E-XMP* [Makowska-Grzyska 2015a]
Variants in Campylobacter jejuni: construction of a short CBS domain deletion mutant variant, CjIMPDHDELTAS. Deletion of residues Val92-Thr195 [Makowska-Grzyska 2015a]
Subunits in Campylobacter jejuni: tetramer (4 * 40722, short enzyme truncation CBS-mutant CjIMPDHDELTAS, sequence calculation) [Makowska-Grzyska 2015a]
Molecular weight in Campylobacter jejuni: 52151 Da [Makowska-Grzyska 2015a]
pH optimum in Campylobacter jejuni: 8 (assay at) [Makowska-Grzyska 2015a]
Temperature optimum in Campylobacter jejuni: 25 °C (assay at) [Makowska-Grzyska 2015a]
Organic solvents in Campylobacter jejuni: dimethyl sulfoxide (up to 15-20% increase IMP dehydrogenase activity) [Makowska-Grzyska 2012]
Crystal structure in Campylobacter jejuni: purified recombinant short enzyme mutant CjIMPDHDELTAS in complex with IMP and with inhibitor 2 from 1.6 M ammonium sulfate, 0.1 M MES, pH 6.5, 10% dioxane, 16 °C, or with inhibitor 4 from 0.2 M lithium sulfate, 0.1 M CAPS, pH 10.5, 1.2 M sodium/0.8 M potassium phosphate, 16 °C, X-ray diffraction structure determination and analysis at resolutions of 2.44 and 2.54 A, respectively [Makowska-Grzyska 2015a]; enzyme in complex with oxanosine monophosphate, sitting drop vapor diffusion method, using 0.1 M lithium sulfate, 0.1 MES, pH 6.0, and 35% (v/v) 2-methyl-2,4-pentanediol [Yu 2019]
Cloning in Campylobacter jejuni: gene impdh, sequence comparisons, recombinant expression of N-terminally His-tagged short enzyme CBS-deletion mutant, CjIMPDHDELTAS, in Escherichia coli [Makowska-Grzyska 2015a]; expressed in Escherichia coli BL21 cells [Yu 2019]
Purification in Campylobacter jejuni: recombinant His-tagged short enzyme CBS-deletion mutant, CjIMPDHDELTAS, from Escherichia coli by nickel affinity chromatography , tag cleavage by TEV protease, and removal by another step of nickel affinity chromatography, followed by dialysis [Makowska-Grzyska 2015a]; Ni-NTA Sepharose bead chromatography and Superdex 200 gel filtration [Yu 2019]
Application in Campylobacter jejuni: medicine (MPDH inhibitors are used as immunosuppressive, antiviral, and anticancer agents) [Makowska-Grzyska 2015a]
Names used in Campylobacter jejuni: IMP dehydrogenase [Makowska-Grzyska 2015a]; IMPDH [Makowska-Grzyska 2015a, Yu 2019, Juvale 2019]; inosine 5'-monophosphate dehydrogenase [Yu 2019, Juvale 2019]

Protein in Klebsiella aerogenes: studied in [Hampton 1967, Nichol 1967, Brox 1968, Heyde 1976a, Heyde 1976b, Brox 1970, Hampton 1969, Heyde 1976c, Magasanik 1957, Pimkin 2009a, Hedstrom 2009]
Reaction and mechanism in Klebsiella aerogenes: IMP + NAD+ + H2O = XMP + NADH + H+ (IMP and K+ can bind randomly to the free enzyme, while NAD+ does not react unless K+ or both K+ and IMP are present on the enzyme) [Heyde 1976a]; IMP + NAD+ + H2O = XMP + NADH + H+ (mechanism is partially random) [Heyde 1976a, Heyde 1976b]; IMP + NAD+ + H2O = XMP + NADH + H+ (enzyme acts on the hydroxyl group of the hydrated derivative of the substrate, ordered bi-bi mechanism) [Hampton 1969]
Natural substrates and products in Klebsiella aerogenes: inosine 5'-phosphate + NAD+ + H2O -> xanthosine 5'-phosphate + NADH (obligatory step in biosynthesis of nucleic acid guanine) [Magasanik 1957]
Substrates and products in Klebsiella aerogenes: 6-thio-IMP + NAD+ + H2O <=> 6-thio-XMP + NADH + H+ [Hampton 1967]; 6-thioinosine 5'-phosphate + NAD+ + H2O -> 6-thioxanthosine 5'-phosphate + NADH [Hampton 1967]; inosine 5'-phosphate + NAD+ + H2O -> xanthosine 5'-phosphate + NADH [Hampton 1967, Nichol 1967, Brox 1968, Heyde 1976a, Heyde 1976b, Brox 1970, Hampton 1969, Heyde 1976c]; 5'-amino-5'-deoxyinosine 5'-N-phosphate + NAD+ + H2O -> 5'-amino-5'-deoxyxanthosine 5'-N-phosphate + NADH [Hampton 1969]; 5'-mercapto-5'-deoxyinosine 5'-S-phosphate + NAD+ + H2O -> 5'-mercapto-5'-deoxyxanthosine 5'-phosphate + NADH [Hampton 1969]; inosine 5'-phosphorothioate + NAD+ + H2O -> xanthosine 5'-phosphorothioate + NADH [Hampton 1969]; inosine 5'-phosphate + NAD+ + H2O => xanthosine 5'-phosphate + NADH [Magasanik 1957]; inosine 5'-phosphate + NAD+ + H2O -> xanthosine 5'-phosphate + NADH + H+ [Pimkin 2009a, Hedstrom 2009]
Cofactors in Klebsiella aerogenes: NAD+ [Hampton 1967, Nichol 1967, Brox 1968, Heyde 1976a, Heyde 1976b, Brox 1970, Hampton 1969, Heyde 1976c, Magasanik 1957, Pimkin 2009a, Hedstrom 2009]
Metals and ions in Klebsiella aerogenes: K+ (requirement of 0.1 M for maximal activity) [Hampton 1967]; NH4+ (required) [Hampton 1967]; K+ (activation) [Magasanik 1957]; NH4+ (activation) [Magasanik 1957]; inosine 5'-phosphate binding is not altered by K+ [Pimkin 2009a]
Activators (+) in Klebsiella aerogenes: bovine serum albumin (final concentration of 0.05% stimulates 50%) [Hampton 1967]; glutathione (level for maximum activity: 2-4 mM) [Hampton 1967]; Reducing agent (effectiveness decreases in the order: dithiothreitol, mercaptoethanol, cyanide, ascorbate) [Heyde 1976c]; cysteine (cysteine or glutathione required) [Magasanik 1957]; glutathione (cysteine or glutathione required) [Magasanik 1957]
Inhibitors (-) in Klebsiella aerogenes: 6-Chloropurine ribonucleoside 5'-phosphate (inosine 5'-phosphate and guanosine 5'-phosphate retard inactivation) [Hampton 1967]; 6-thioinosine 5'-phosphate (complete inactivation after 10 min preincubation at a concentration of 0.001 mM; in absence of glutathione) [Hampton 1967]; glutathione (above 4 mM) [Hampton 1967]; GMP (competitive with respect to IMP) [Hampton 1967]; K+ (above 0.1 M) [Hampton 1967]; Inosine (very weak, non-competitive) [Nichol 1967]; Inosine 5'-methylphosphonate (very weak, non-competitive) [Nichol 1967]; Inosine 5'-phosphite (very weak, non-competitive) [Nichol 1967]; Inosine 5'-phosphofluoridate (very weak, non-competitive) [Nichol 1967]; phosphate (mixed inhibition kinetics) [Nichol 1967]; ribose 5-phosphate (non-competitive) [Nichol 1967]; 6-Chloro-9-beta-D-ribofuranosylpurine 5 '-phosphate (50% inactivation after 90 min at 0.00012 mM Cl-IMP) [Brox 1968]; 6-Chloropurine ribonucleoside 5'-phosphate [Brox 1968]; NADH (non competitive) [Brox 1968]; xanthosine 5'-phosphate (non-competitive with respect to NAD) [Brox 1968]; GMP (competitive with respect to IMP, non competitive with respect to NAD+ and K+) [Heyde 1976a]; Li+ (competitive to K+) [Heyde 1976a]; NADH (poor inhibitor, product inhibition, non competitive) [Heyde 1976a]; nicotinic acid (inhibitory analog of NAD+, non-competitive with respect to IMP and K+) [Heyde 1976a]; xanthosine 5'-phosphate (competitive with respect to IMP, non competitive with respect to NAD and K+) [Heyde 1976a]; 5'-thio-IMP (competitive inhibitor) [Hampton 1969]; 6-thioinosine 5'-phosphate (in absence of glutathione) [Hampton 1969]; xanthosine 5'-phosphate (product inhibitor) [Hampton 1969]; Urea (inactive at 3 M but regains activity after dialysis) [Heyde 1976c]; 6-Cl-IMP [Hedstrom 2009]
Ki in Klebsiella aerogenes: 0.13 mM for GMP [Hampton 1967]; 0.14 mM for 6-thio-IMP [Hampton 1967]; 0.26 mM for 6-Cl-IMP [Hedstrom 2009]
KM in Klebsiella aerogenes: 0.02 mM for 6-thio-IMP (pH 8.1) [Hampton 1967]; 0.021 mM for inosine 5'-phosphate (6-thioinosine 5'-phosphate, constant in pH-range 6.5-8.2, sharp decrease at higher pH) [Hampton 1967]; 1.1 mM for NAD+ [Hampton 1967]; 0.013 mM for 5'-mercapto-5'-deoxyinosine 5'-S-phosphate [Hampton 1969]; 0.038 mM for 5'-Amino-5'-deoxyinosine 5'-N-phosphate [Hampton 1969]; 0.21 mM for Inosine 5'-phosphorothioate [Hampton 1969]
Specific activity in Klebsiella aerogenes: 17.2 µmol/min/mg [Hampton 1967]; activity in crude extracts [Magasanik 1957]
Subunits in Klebsiella aerogenes: multiples with a basic unit of 160000 [Heyde 1976c]; dimer (2 * 38000, amino acid analysis) [Heyde 1976c]
Molecular weight in Klebsiella aerogenes: 200000 Da (sedimentation coefficient) [Brox 1968]; 90000-100000 Da (basic catalytic molecular species, the species of this MW are of more than one type, under following conditions 2 species of indicated MW are present in approximately equal amount: 56000 and 95000 in 0.02 M phosphate at pH 7.4, 185000 and 300000 in 0.1 M Tris-citrate at pH 8.1, 185000 and 300000 in 0.02 M Tris-citrate at pH 7.4 or 8.1 containing 0.1 M KCl, 0.1 M NaCl or 0.25 M KCl, 90000 and 180000 in 0.38 M Tris-HCl, ultracentrifugation, sucrose density gradient sedimentation) [Brox 1970]; 38000 Da (2 * 38000, amino acid analysis) [Heyde 1976c]; 86000 Da (smallest active species has a molecular weight of 86000, after polymerization in the absence of reducing agents the largest species has a molecular weight of 248000, gel filtration) [Heyde 1976c]
pH optimum in Klebsiella aerogenes: 8.2 [Hampton 1967]
Stability in Klebsiella aerogenes: activity is maintained when stored for 3 weeks at -20°C, during which it can be thawed and frozen twice and kept at 2°C for two 24-h periods [Hampton 1967]; 50% loss of activity when freeze-dried [Brox 1970]
Storage in Klebsiella aerogenes: 2°C, 50% loss of activity after 2-3 days in dilutions with water [Hampton 1967]; -17°C no loss of activity for several months [Magasanik 1957]
Names used in Klebsiella aerogenes: IMPDH [Pimkin 2009a, Hedstrom 2009]; inosine 5'-monophosphate dehydrogenase [Pimkin 2009a, Hedstrom 2009]

Protein in Clostridium perfringens: studied in [Makowska-Grzyska 2015a]; guaB (A0A127ELD1) [Juvale 2019]
Reaction and mechanism in Clostridium perfringens: IMP + NAD+ + H2O = XMP + NADH + H+ (the IMPDH reaction involves two chemical transformations. First, the catalytic Cys attacks IMP, and hydride is transferred to NAD to form the covalent intermediate E-XMP*. In the second step, E-XMP* is hydrolyzed to produce XMP) [Makowska-Grzyska 2015a]
Natural substrates and products in Clostridium perfringens: IMP + NAD+ + H2O -> XMP + NADH + H+ [Makowska-Grzyska 2015a, Juvale 2019]
Substrates and products in Clostridium perfringens: IMP-enzyme binding structure analysis, overview [Makowska-Grzyska 2015a]
Cofactors in Clostridium perfringens: NAD+ (enzyme binding structure analysis, overview) [Makowska-Grzyska 2015a]; NAD+ [Juvale 2019]
Inhibitors (-) in Clostridium perfringens: 2-(1-naphthalenyloxy)-N-[(2-(4-pyridinyl)-5-benzoxazolyl)]-(2S)-propanamide [Makowska-Grzyska 2015a]; 2-chloro-N-methyl-5-[[[1-methyl-1-[3-(1-methylethenyl)phenyl]ethyl]amino]carbonyl]aminobenzamide [Makowska-Grzyska 2015a]; 3,4-dihydro-3-methyl-4-oxo-N-(6,7,8,9-tetrahydro2-dibenzofuranyl)-1-phthalazineacetamide [Makowska-Grzyska 2015a]; 4-[(1R)-[1-(4-chlorophenyl)-1H-1,2,3-triazol-4yl]ethoxy]quinoline-1-oxide [Makowska-Grzyska 2015a]; inhibitor synthesis and binding structure to the enzyme determined with the CBS deletion mutant enzyme variant, overview [Makowska-Grzyska 2015a]; N-(4-bromophenyl)-N-[(1-methylethenyl)phenyl]ethyl urea [Makowska-Grzyska 2015a]; N-(4-bromophenyl)-N-[1-[3-[1-(hydroxyimino)ethyl]phenyl]-1-methylethyl] urea [Makowska-Grzyska 2015a]; N-(naphthalen-2-yl)-2-[2-(pyridin-2-yl)-1H-benzimidazol-1-yl]acetamide [Makowska-Grzyska 2015a]; NAD+ (substrate inhibition) [Makowska-Grzyska 2015a]; 3-(2-[[(4-chlorophenyl)carbamoyl]amino]propan-2-yl)-N-hydroxybenzene-1-carboximidamide (P200) [Juvale 2019]; 4-[(1R)-1-[1-(4-chlorophenyl)-1H-1,2,3-triazol-4-yl]ethoxy]quinolin-2(1H)-one (A110) [Juvale 2019]; N-(naphthalen-2-yl)-2-[2-(pyridin-2-yl)-1H-benzimidazol-1-yl]acetamide (C91) [Juvale 2019]; N-[2-chloro-5-[([2-[3-(prop-1-en-2-yl)phenyl]propan-2-yl]carbamoyl)amino]phenyl]-beta-D-xylofuranosylamine (P176; P221) [Juvale 2019]; N-[4-chloro-3-(alpha-D-ribofuranosyloxy)phenyl]-N'-[2-[3-(prop-1-en-2-yl)phenyl]propan-2-yl]urea (P178) [Juvale 2019]; N-[4-chloro-3-[4-(trifluoromethyl)-1,3-thiazol-2-yl]phenyl]-N'-(2-[3-[(1E)-N-hydroxyethanimidoyl]phenyl]propan-2-yl)urea (P182) [Juvale 2019]; [2-chloro-5-[([2-[3-(prop-1-en-2-yl)phenyl]propan-2-yl]carbamoyl)amino]phenoxy]acetic acid (P225) [Juvale 2019]
Ki in Clostridium perfringens: 9 mM for NAD+ (pH 8.0, 25°C, recombinant short enzyme CBS-deletion mutant ClpIMPDHDELTAL) [Makowska-Grzyska 2015a]; 13 mM for NAD+ (pH 8.0, 25°C, recombinant wild-type enzyme) [Makowska-Grzyska 2015a]
IC50 in Clostridium perfringens: 0.000015 mM for N-(4-bromophenyl)-N-[(1-methylethenyl)phenyl]ethyl urea (pH 8.0, 25°C, recombinant wild-type enzyme) [Makowska-Grzyska 2015a]; 0.000024 mM for N-(4-bromophenyl)-N-[1-[3-[1-(hydroxyimino)ethyl]phenyl]-1-methylethyl] urea (pH 8.0, 25°C, recombinant wild-type enzyme) [Makowska-Grzyska 2015a]; 0.000034 mM for 2-chloro-N-methyl-5-[[[1-methyl-1-[3-(1-methylethenyl)phenyl]ethyl]amino]carbonyl]aminobenzamide (pH 8.0, 25°C, recombinant wild-type enzyme) [Makowska-Grzyska 2015a]; 0.000044 mM for N-(4-bromophenyl)-N-[(1-methylethenyl)phenyl]ethyl urea (pH 8.0, 25°C, recombinant long enzyme CBS-deletion mutant ClpIMPDHDELTAL) [Makowska-Grzyska 2015a]; 0.000054 mM for 2-(1-naphthalenyloxy)-N-[(2-(4-pyridinyl)-5-benzoxazolyl)]-(2S)-propanamide (pH 8.0, 25°C, recombinant wild-type enzyme) [Makowska-Grzyska 2015a]; 0.000066 mM for N-(4-bromophenyl)-N-[1-[3-[1-(hydroxyimino)ethyl]phenyl]-1-methylethyl] urea (pH 8.0, 25°C, recombinant long enzyme CBS-deletion mutant ClpIMPDHDELTAL) [Makowska-Grzyska 2015a]; 0.000074 mM for 4-[(1R)-[1-(4-chlorophenyl)-1H-1,2,3-triazol-4yl]ethoxy]quinoline-1-oxide (pH 8.0, 25°C, recombinant wild-type enzyme) [Makowska-Grzyska 2015a]; 0.000092 mM for 2-chloro-N-methyl-5-[[[1-methyl-1-[3-(1-methylethenyl)phenyl]ethyl]amino]carbonyl]aminobenzamide (pH 8.0, 25°C, recombinant long enzyme CBS-deletion mutant ClpIMPDHDELTAL) [Makowska-Grzyska 2015a]; 0.000095 mM for 2-(1-naphthalenyloxy)-N-[(2-(4-pyridinyl)-5-benzoxazolyl)]-(2S)-propanamide (pH 8.0, 25°C, recombinant long enzyme CBS-deletion mutant ClpIMPDHDELTAL) [Makowska-Grzyska 2015a]; 0.000364 mM for 4-[(1R)-[1-(4-chlorophenyl)-1H-1,2,3-triazol-4yl]ethoxy]quinoline-1-oxide (pH 8.0, 25°C, recombinant long enzyme CBS-deletion mutant ClpIMPDHDELTAL) [Makowska-Grzyska 2015a]; 0.00045 mM for N-(naphthalen-2-yl)-2-[2-(pyridin-2-yl)-1H-benzimidazol-1-yl]acetamide (pH 8.0, 25°C, recombinant long enzyme CBS-deletion mutant ClpIMPDHDELTAL) [Makowska-Grzyska 2015a]; 0.00057 mM for N-(naphthalen-2-yl)-2-[2-(pyridin-2-yl)-1H-benzimidazol-1-yl]acetamide (pH 8.0, 25°C, recombinant wild-type enzyme) [Makowska-Grzyska 2015a]; 0.0017 mM for 3,4-dihydro-3-methyl-4-oxo-N-(6,7,8,9-tetrahydro2-dibenzofuranyl)-1-phthalazineacetamide (pH 8.0, 25°C, recombinant wild-type enzyme) [Makowska-Grzyska 2015a]; 0.0034 mM for 3,4-dihydro-3-methyl-4-oxo-N-(6,7,8,9-tetrahydro2-dibenzofuranyl)-1-phthalazineacetamide (pH 8.0, 25°C, recombinant long enzyme CBS-deletion mutant ClpIMPDHDELTAL) [Makowska-Grzyska 2015a]
KM in Clostridium perfringens: 0.049 mM for IMP (pH 8.0, 25°C, recombinant short enzyme CBS-deletion mutant ClpIMPDHDELTAL) [Makowska-Grzyska 2015a]; 0.1 mM for IMP (pH 8.0, 25°C, recombinant wild-type enzyme) [Makowska-Grzyska 2015a]; 0.37 mM for NAD+ (pH 8.0, 25°C, recombinant wild-type enzyme) [Makowska-Grzyska 2015a]; 0.51 mM for NAD+ (pH 8.0, 25°C, recombinant short enzyme CBS-deletion mutant ClpIMPDHDELTAL) [Makowska-Grzyska 2015a]
kcat in Clostridium perfringens: 1.8 s-1 for IMP (pH 8.0, 25°C, recombinant short enzyme CBS-deletion mutant ClpIMPDHDELTAL) [Makowska-Grzyska 2015a]; 2.9 s-1 for IMP (pH 8.0, 25°C, recombinant wild-type enzyme) [Makowska-Grzyska 2015a]
Function in Clostridium perfringens: malfunction (the inhibition of IMPDH leads to the depletion of the guanine nucleotide pool, which blocks proliferation) [Makowska-Grzyska 2015a]; metabolism (the enzyme catalyzes the first and rate-limiting step in guanine nucleotide biosynthesis) [Makowska-Grzyska 2015a]; the enzyme has two essential but mutually exclusive conformations, an open conformation that accommodates both the substrate and cofactor during the dehydrogenase step, and a closed conformation where a mobile flap (referred to as the active site flap) moves into the cofactor-binding site for the hydrolysis of E-XMP* [Makowska-Grzyska 2015a]
Variants in Clostridium perfringens: construction of a long CBS domain deletion mutant variant, ClpIMPDHDELTAL. Deletion of residues Gln89-Arg215 [Makowska-Grzyska 2015a]
Subunits in Clostridium perfringens: tetramer (4 * 38123, long enzyme truncation CBS-mutant ClpIMPDHDELTAL, sequence calculation) [Makowska-Grzyska 2015a]
Molecular weight in Clostridium perfringens: 52093 Da [Makowska-Grzyska 2015a]
pH optimum in Clostridium perfringens: 8 (assay at) [Makowska-Grzyska 2015a]
Temperature optimum in Clostridium perfringens: 25 °C (assay at) [Makowska-Grzyska 2015a]
Crystal structure in Clostridium perfringens: purified recombinant long enzyme mutant ClpIMPDHDELTAL in complex with IMP and with inhibitor 1 from 5% tacsimate, pH 7.0, 0.1 M HEPES, pH 7.0, 10% PEG MME 5000, 16°C, or with inhibitor 2 from 0.1 M ammonium acetate, 0.1 M Bis-Tris, pH 5.5, 17% PEG 10000, 16°C, X-ray diffraction structure determination and analysis at resolutions of 2.95 and 2.85 A, respectively [Makowska-Grzyska 2015a]
Cloning in Clostridium perfringens: gene impdh, sequence comparisons, recombinant expression of N-terminally His-tagged long enzyme CBS-deletion mutant, ClpIMPDHDELTAL, in Escherichia coli [Makowska-Grzyska 2015a]
Purification in Clostridium perfringens: recombinant His-tagged long enzyme CBS-deletion mutant, ClpIMPDHDELTAL, from Escherichia coli by nickel affinity chromatography , tag cleavage by TEV protease, and removal by another step of nickel affinity chromatography, followed by dialysis [Makowska-Grzyska 2015a]
Application in Clostridium perfringens: medicine (MPDH inhibitors are used as immunosuppressive, antiviral, and anticancer agents) [Makowska-Grzyska 2015a]
Names used in Clostridium perfringens: IMP dehydrogenase [Makowska-Grzyska 2015a]; IMPDH [Makowska-Grzyska 2015a, Juvale 2019]; inosine 5'-monophosphate dehydrogenase [Juvale 2019]

Protein in Borreliella burgdorferi: studied in [Zhou 1997, Goldstein 1999, Hedstrom 1999, Pimkin 2009a, Shu 2008, Gollapalli 2010]; guaB (P49058) [Hedstrom 2009]
Natural substrates and products in Borreliella burgdorferi: inosine 5'-phosphate + NAD+ + H2O -> xanthosine 5'-phosphate + NADH (subdomain of the enzyme is not required for catalytic activity) [Zhou 1997]; inosine 5'-phosphate + NAD+ + H2O -> xanthosine 5'-phosphate + NADH [Goldstein 1999]
Substrates and products in Borreliella burgdorferi: inosine 5'-phosphate + NAD+ + H2O -> xanthosine 5'-phosphate + NADH + H+ [Pimkin 2009a, Hedstrom 2009, Shu 2008]
Cofactors in Borreliella burgdorferi: NAD+ [Pimkin 2009a, Hedstrom 2009]; NAD+ (dependent on) [Shu 2008]
Metals and ions in Borreliella burgdorferi: K+ [Pimkin 2009a]; Cs+ (activates) [Hedstrom 2009]; K+ (activates) [Hedstrom 2009]; NH4+ (activates) [Hedstrom 2009]
Inhibitors (-) in Borreliella burgdorferi: GMP (competitive with respect to IMP) [Zhou 1997]; Mycophenolic acid (uncompetitive with respect to IMP and NAD+) [Zhou 1997]; NAD+ (substrate inhibition at high concentration) [Zhou 1997]; thiazole-4-carboxamide adenine dinucleotide (uncompetitive with respect to IMP and NAD) [Zhou 1997]; xanthosine 5'-phosphate (competitive with respect to IMP) [Zhou 1997]; overview [Hedstrom 1999]; Mycophenolic acid [Pimkin 2009a]; P1-(thiazofurin-5'-yl)-P2-(adenosyl-5'-yl)-alpha,beta-methylene diphosphate [Pimkin 2009a]; Li+ [Hedstrom 2009]; Na+ [Hedstrom 2009]; 1H-naphtho[2,3-d]imidazol-2-ylmethyl 4-aminobenzoate [Gollapalli 2010]; 2-[(3-ethyl-4-oxo-3,4-dihydrothieno[3,2-d]pyrimidin-2-yl)sulfanyl]-N-(4-methoxyphenyl)acetamide [Gollapalli 2010]; 3-(1H-naphtho[2,3-d]imidazol-2-yl)propyl 4-aminobenzoate [Gollapalli 2010]; methyl 3-methyl-2-oxo-1,2-dihydroquinoline-4-carboxylate [Gollapalli 2010]; N-(4-methoxyphenyl)-2-(3-methyl-4-oxo-3,4-dihydrophthalazin-1-yl)acetamide [Gollapalli 2010]; N-(4-methoxyphenyl)-2-[2-(1,3-thiazol-4-yl)-1H-benzimidazol-1-yl]acetamide [Gollapalli 2010]; N-(naphthalen-2-yl)-2-[2-(pyridin-2-yl)-5,6-dihydro-1H-benzimidazol-1-yl]acetamide [Gollapalli 2010]
Ki in Borreliella burgdorferi: 0.0016 mM for P1-(thiazofurin-5'-yl)-P2-(adenosyl-5'-yl)-alpha,beta-methylene diphosphate [Pimkin 2009a]; 8 mM for Mycophenolic acid [Pimkin 2009a]
IC50 in Borreliella burgdorferi: 0.00022 mM for 1H-naphtho[2,3-d]imidazol-2-ylmethyl 4-aminobenzoate (pH 8.0, 25°C) [Gollapalli 2010]; 0.0006 mM for N-(4-methoxyphenyl)-2-[2-(1,3-thiazol-4-yl)-1H-benzimidazol-1-yl]acetamide (pH 8.0, 25°C) [Gollapalli 2010]; 0.0008 mM for 2-[(3-ethyl-4-oxo-3,4-dihydrothieno[3,2-d]pyrimidin-2-yl)sulfanyl]-N-(4-methoxyphenyl)acetamide (pH 8.0, 25°C) [Gollapalli 2010]; 0.0009 mM for methyl 3-methyl-2-oxo-1,2-dihydroquinoline-4-carboxylate (pH 8.0, 25°C) [Gollapalli 2010]; 0.0009 mM for 3-(1H-naphtho[2,3-d]imidazol-2-yl)propyl 4-aminobenzoate (pH 8.0, 25°C) [Gollapalli 2010]; 0.0017 mM for N-(4-methoxyphenyl)-2-(3-methyl-4-oxo-3,4-dihydrophthalazin-1-yl)acetamide (pH 8.0, 25°C) [Gollapalli 2010]
KM in Borreliella burgdorferi: overview [Hedstrom 1999]; 0.029 mM for inosine 5'-phosphate (in the presence of 25 mM K+) [Pimkin 2009a]; 1.1 mM for NAD+ (in the presence of 25 mM K+) [Pimkin 2009a]
kcat in Borreliella burgdorferi: 0.0433 s-1 for NAD+ [Zhou 1997]; overview [Hedstrom 1999]; 2.6 s-1 for inosine 5'-phosphate (in the presence of 25 mM K+) [Pimkin 2009a]
Specific activity in Borreliella burgdorferi: 0.83 µmol/min/mg [Zhou 1997]
Function in Borreliella burgdorferi: physiological function (is a key enzyme in the biosynthesis of purine nucleotides) [Shu 2008]
Molecular weight in Borreliella burgdorferi: equilibrium sedimentation results suggest monomeric, dimeric and tetrameric forms and higher order aggregates [Zhou 1997]; 43640 Da (calculated from amino acid composition) [Zhou 1997]; 44000 Da (SDS-PAGE) [Zhou 1997]; 44000 Da [Goldstein 1999]
Crystal structure in Borreliella burgdorferi: in complex with sulfate, at 2.4 A resolution [Pimkin 2009a]; at 2.4 A resolution [Shu 2008]
Purification in Borreliella burgdorferi: 95% homogeneity [Zhou 1997]
Names used in Borreliella burgdorferi: IMPDH [Pimkin 2009a, Hedstrom 2009, Shu 2008]; inosine 5'-monophosphate dehydrogenase [Pimkin 2009a, Hedstrom 2009]; inosine monophosphate dehydrogenase [Shu 2008]

Protein in Streptococcus pyogenes: guaB (P0C0H6) [Zhang 1999, Hedstrom 2009]; studied in [Goldstein 1999, Pimkin 2009a, Shu 2008, Gollapalli 2010]
Substrates and products in Streptococcus pyogenes: inosine 5'-phosphate + NAD+ + H2O -> xanthosine 5'-phosphate + NADH + H+ [Zhang 1999, Pimkin 2009a, Hedstrom 2009, Shu 2008]
Cofactors in Streptococcus pyogenes: NAD+ [Pimkin 2009a, Hedstrom 2009]; NAD+ (dependent on) [Shu 2008]
Metals and ions in Streptococcus pyogenes: K+ [Zhang 1999, Hedstrom 2009]; influence of various metal ions on enzyme activity [Zhang 1999]
Inhibitors (-) in Streptococcus pyogenes: 6-Chloropurine (irreversible inhibitor) [Zhang 1999]; mizobirine 5'-monophosphate [Zhang 1999]; Mycophenolic acid [Zhang 1999, Pimkin 2009a]; ribavirin 5'-monophosphate [Zhang 1999]; mizoribine monophosphate [Pimkin 2009a]; ribavirin monophosphate [Pimkin 2009a]; 1H-naphtho[2,3-d]imidazol-2-ylmethyl 4-aminobenzoate [Gollapalli 2010]; 2-[(3-ethyl-4-oxo-3,4-dihydrothieno[3,2-d]pyrimidin-2-yl)sulfanyl]-N-(4-methoxyphenyl)acetamide [Gollapalli 2010]; 3-(1H-naphtho[2,3-d]imidazol-2-yl)propyl 4-aminobenzoate [Gollapalli 2010]; methyl 3-methyl-2-oxo-1,2-dihydroquinoline-4-carboxylate [Gollapalli 2010]; N-(4-methoxyphenyl)-2-(3-methyl-4-oxo-3,4-dihydrophthalazin-1-yl)acetamide [Gollapalli 2010]; N-(4-methoxyphenyl)-2-[2-(1,3-thiazol-4-yl)-1H-benzimidazol-1-yl]acetamide [Gollapalli 2010]; N-(naphthalen-2-yl)-2-[2-(pyridin-2-yl)-5,6-dihydro-1H-benzimidazol-1-yl]acetamide [Gollapalli 2010]
Ki in Streptococcus pyogenes: 0.0005 mM for mizoribine monophosphate [Pimkin 2009a]; 0.006 mM for ribavirin monophosphate [Pimkin 2009a]; 10 mM for Mycophenolic acid [Pimkin 2009a]
IC50 in Streptococcus pyogenes: 0.0000054 mM for N-(naphthalen-2-yl)-2-[2-(pyridin-2-yl)-5,6-dihydro-1H-benzimidazol-1-yl]acetamide (pH 8.0, 25°C) [Gollapalli 2010]; 0.00055 mM for 1H-naphtho[2,3-d]imidazol-2-ylmethyl 4-aminobenzoate (pH 8.0, 25°C) [Gollapalli 2010]; 0.00086 mM for 3-(1H-naphtho[2,3-d]imidazol-2-yl)propyl 4-aminobenzoate (pH 8.0, 25°C) [Gollapalli 2010]; 0.013 mM for 2-[(3-ethyl-4-oxo-3,4-dihydrothieno[3,2-d]pyrimidin-2-yl)sulfanyl]-N-(4-methoxyphenyl)acetamide (pH 8.0, 25°C) [Gollapalli 2010]; 0.015 mM for methyl 3-methyl-2-oxo-1,2-dihydroquinoline-4-carboxylate (pH 8.0, 25°C) [Gollapalli 2010]; 0.049 mM for N-(4-methoxyphenyl)-2-(3-methyl-4-oxo-3,4-dihydrophthalazin-1-yl)acetamide (pH 8.0, 25°C) [Gollapalli 2010]; 0.07 mM for N-(4-methoxyphenyl)-2-[2-(1,3-thiazol-4-yl)-1H-benzimidazol-1-yl]acetamide (pH 8.0, 25°C) [Gollapalli 2010]
KM in Streptococcus pyogenes: 0.062 mM for IMP [Zhang 1999]; 1.18 mM for NAD+ [Zhang 1999, Pimkin 2009a]; 0.062 mM for inosine 5'-phosphate [Pimkin 2009a]
kcat in Streptococcus pyogenes: 0.4 s-1 for IMP [Zhang 1999]; 24 s-1 for inosine 5'-phosphate [Pimkin 2009a]
Function in Streptococcus pyogenes: physiological function (is a key enzyme in the biosynthesis of purine nucleotides) [Shu 2008]
Variants in Streptococcus pyogenes: E421Q (full enzymatic activity) [Zhang 1999]; R406A (no enzymatic activity) [Zhang 1999]; Y450A (25% of enzymatic activity) [Zhang 1999]; Y450D (no enzymatic activity) [Zhang 1999]
Subunits in Streptococcus pyogenes: MAD analysis [Zhang 1999]; tetramer [Zhang 1999]; tetramer (crystallography) [Hedstrom 2009]
Molecular weight in Streptococcus pyogenes: 52330 Da (MALDI-MS) [Zhang 1999]; 52700 Da (SDS-PAGE) [Zhang 1999]; 53000 Da [Goldstein 1999]
pH optimum in Streptococcus pyogenes: 7.8 [Zhang 1999]
Crystal structure in Streptococcus pyogenes: vapor diffusion method using hanging drops [Zhang 1999]; in complex with inosine 5'-phosphate, at 1.9 A resolution [Pimkin 2009a]; tetramer structure of IMPDH shows square planar geometry [Hedstrom 2009]; in complex with inosine 5'-phosphate at 1.9 A resolution [Shu 2008]
Names used in Streptococcus pyogenes: IMPDH [Pimkin 2009a, Hedstrom 2009, Shu 2008]; inosine 5'-monophosphate dehydrogenase [Pimkin 2009a, Hedstrom 2009]; inosine monophosphate dehydrogenase [Shu 2008]

Protein in Eremothecium gossypii: AGOS_AER117W (Q756Z6) (single gene) [Buey 2015]; studied in [Alexandre 2019, Buey 2017]
Reaction and mechanism in Eremothecium gossypii: IMP + NAD+ + H2O = XMP + NADH + H+ (reaction in two steps via covalent interemediate state, the catalytic residue is Cys334) [Buey 2015]
Natural substrates and products in Eremothecium gossypii: IMP + NAD+ + H2O -> XMP + NADH + H+ [Buey 2015, Alexandre 2019, Buey 2017]
Cofactors in Eremothecium gossypii: the enzyme shows a clear preference for NAD+ over NADP+, since it loses more than 95% activity when using the latter as co-substrate [Buey 2015]; NAD+ [Buey 2015, Alexandre 2019, Buey 2017]
Activators (+) in Eremothecium gossypii: ATP [Buey 2017]
Inhibitors (-) in Eremothecium gossypii: Mycophenolic acid [Buey 2015]; NAD+ (substrate inhibition) [Buey 2015]; XMP (product inhibition) [Buey 2015]; 3-(4-chlorophenyl)-4-(4-ethoxyphenyl)-1H-pyrazolo[3,4-b]pyridine-6-carboxylic acid [Alexandre 2019]; 4-(3-bromo-4-methoxyphenyl)-3-(4-methylphenyl)-1H-pyrazolo[3,4-b]pyridine-6-carboxylic acid [Alexandre 2019]; 4-(4-acetamidophenyl)-3-(4-chlorophenyl)-1H-pyrazolo[3,4-b]pyridine-6-carboxylic acid [Alexandre 2019]; 4-(4-acetamidophenyl)-3-(4-methylphenyl)-1H-pyrazolo[3,4-b]pyridine-6-carboxylic acid [Alexandre 2019]; 4-(5-bromo-2-fluorophenyl)-3-(4-chlorophenyl)-1H-pyrazolo[3,4-b]pyridine-6-carboxylic acid [Alexandre 2019]; 4-(5-bromo-2-methoxyphenyl)-3-(4-methylphenyl)-1H-pyrazolo[3,4-b]pyridine-6-carboxylic acid [Alexandre 2019]; 4-acetyl-N-(3-chloro-4-fluorophenyl)-3,4-dihydro-2H-1,4-benzoxazine-7-sulfonamide [Alexandre 2019]; 7-amino-5-(4-chlorophenyl)-2,4-dioxo-1,3,4,5-tetrahydro-2H-pyrano[2,3-d]pyrimidine-6-carbonitrile [Alexandre 2019]; 7-amino-5-(4-nitrophenyl)-2,4-dioxo-1,3,4,5-tetrahydro-2H-pyrano[2,3-d]pyrimidine-6-carbonitrile [Alexandre 2019]; 7-amino-5-(5-nitrothiophen-2-yl)-2,4-dioxo-1,3,4,5-tetrahydro-2H-pyrano[2,3-d]pyrimidine-6-carbonitrile [Alexandre 2019]; N-[4-(1-benzyl-2,4,6-trioxo-2,3,4,5,6,11-hexahydro-1H-indeno[2',1':5,6]pyrido[2,3-d]pyrimidin-5-yl)phenyl]acetamide [Alexandre 2019]; tetrasodium 6,6'-[(3,3'-dimethoxy[1,1'-biphenyl]-4,4'-diyl)bis[(E)-diazene-2,1-diyl]]bis(4-amino-5-hydroxynaphthalene-1,3-disulfonate) [Alexandre 2019]; GDP [Buey 2017]; GTP [Buey 2017]
Ki in Eremothecium gossypii: 0.0000321 mM for Mycophenolic acid (pH 8.0, 28°C, recombinant enzyme) [Buey 2015]; 0.2083 mM for XMP (pH 8.0, 28°C, recombinant enzyme) [Buey 2015]; 3.6 mM for NAD+ (recombinant wild-type enzyme, pH 8.0, 28°C) [Buey 2015]; 4.5 mM for NAD+ (recombinant AgIMPDH-DELTABateman mutant enzyme, pH 8.0, 28°C) [Buey 2015]
KM in Eremothecium gossypii: Michaelis-Menten enzyme kinetics [Buey 2015]; 0.0902 mM for IMP (recombinant wild-type enzyme, pH 8.0, 28°C) [Buey 2015]; 0.118 mM for IMP (recombinant AgIMPDH-DELTABateman mutant enzyme, pH 8.0, 28°C) [Buey 2015]; 0.28 mM for NAD+ (recombinant wild-type enzyme, pH 8.0, 28°C) [Buey 2015]; 0.387 mM for NAD+ (recombinant AgIMPDH-DELTABateman mutant enzyme, pH 8.0, 28°C) [Buey 2015]
kcat in Eremothecium gossypii: 2.46 s-1 for IMP (recombinant wild-type enzyme, pH 8.0, 28°C) [Buey 2015]; 3.06 s-1 for IMP (recombinant AgIMPDH-DELTABateman mutant enzyme, pH 8.0, 28°C) [Buey 2015]
Function in Eremothecium gossypii: malfunction (overexpression of the IMPDH gene increases the metabolic flux through the guanine pathway and ultimately enhances 40% riboflavin production with respect to the wild-type. IMPDH disruption results in a 100fold increase of inosine excretion to the culture media) [Buey 2015]; metabolism (the enzyme inosine-5'-monophosphate dehydrogenase (IMPDH) catalyzes the rate-limiting step in the guanine nucleotide de novo biosynthetic pathway and plays a key role in controlling the cellular nucleotide pools. The enzyme, UniProt ID AER117W, is the only one responsible for the IMPDH activity in Ashbya gossypiis) [Buey 2015]; Ashbya gossypii is a natural riboflavin superproducer [Buey 2015]; physiological function (the enzyme inosine-5'-monophosphate dehydrogenase (IMPDH) catalyzes the rate-limiting step in the guanine nucleotide de novo biosynthetic pathway and plays a key role in controlling the cellular nucleotide pools. IMPDH is an important metabolic bottleneck in the guanine nucleotide synthesis. Guanine nucleotides are essential for cell viability) [Buey 2015]
Variants in Eremothecium gossypii: construction of the catalytically active AgIMPDH-DELTABateman enzyme mutant, that has a the deletion of the regulatory domain facilitating crystallization [Buey 2015]
Subunits in Eremothecium gossypii: the core of the catalytic domain comprises a (beta/alpha)8 barrel which represents the typical triose-phosphate isomerase fold (TIM barrel) [Buey 2015]; tetramer (enzyme structure in solution) [Buey 2015]; homotetramer (small angle X-ray scattering) [Buey 2017]
pH optimum in Eremothecium gossypii: 8 [Buey 2015]
Temperature optimum in Eremothecium gossypii: 28 °C (assay at) [Buey 2015]
Crystal structure in Eremothecium gossypii: purified recombinant mutant apoenzyme AgIMPDH-DELTABateman, vapor diffusion method, mixing 23 mg/ml protein 10 mM Tris-HCl, 100 mM KCl, 0.25 mM TCEP, pH 8.0, with an equal volume of mother liquor consisting of 0.1 M HEPES, pH 7.5, 40% PEG 300 v/v, and 0.2 M NaCl, for the enzyme mutant complex with IMP and NAD+ up to 5 mM XMP and 5 mM NAD+ are added to the protein solution, at room temperature, harvest of crystals of AgIMPDH-DELTABateman with a mixture of about 80% of the covalent intermediate E-XMP* and about 20% IMP bound to the active site, X-ray diffraction structure determination and analysis [Buey 2015]; enzyme in complex with ATP, vapor diffusion method, using 0.02 M D-glucose, 0.02 M D-mannose, 0.02 M D-galactose, 0.02 M L-sucrose, 0.02 M D-xylose,0.02 M N-acetyl-D-glucosamine, 0.05 M imidazole, 0.05 M MES, pH 6.5, 20% (w/v) glycerol, 20% (w/v) PEG-4000. Enzyme in complex with ATP/GDP, vapor diffusion method, using 0.1 M lithium acetate, 0.1 M Bis-Tris pH 6.0, 20% (w/v) Sokolan-CP42 [Buey 2017]
Cloning in Eremothecium gossypii: gene guaB, recombinant expresion of HIs8-tagged wild-type and mutant enzymes in Escherichia coli [Buey 2015]

References:
[Hampton 1967] Hampton, A.; Nomura, A. Inosine 5-phosphate dehydrogenase. Site of inhibition by guanosine 5-phosphate and of inactivation by 6-chloro- and 6-mercaptopurine ribonucleoside 5-phosphates (1967), Biochemistry, 6, 679-689.
[Nichol 1967] Nichol, A.W.; Nomura, A.; Hampton, A. Studies on phosphate binding sites of inosinic acid dehydrogenase and adenylosuccinate synthetase (1967), Biochemistry, 6, 1008-1015.
[Brox 1968] Brox, L.W.; Hampton, A. Inosine 5-phosphate dehydrogenase. Kinetic mechanism and evidence for selective reaction of the 6-chloro analog of inosine 5-phosphate with a cysteine residue at the inosine 5-phosphate site (1968), Biochemistry, 7, 2589-2596.
[Heyde 1976a] Heyde, E.; Nagabhushanam, A.; Vonarx, M.; Morrison, J.F. Studies on inosine monophosphate dehydrogenase. Steady state kinetics (1976), Biochim. Biophys. Acta, 429, 645-660.
[Heyde 1976b] Heyde, E.; Morrison, J.F. Studies on inosine monophosphate dehydrogenase. Isotope exchange at equilibrium (1976), Biochim. Biophys. Acta, 429, 661-671.
[Brox 1970] Brox, L.W.; Hampton, A. Inosine-5-phosphate dehydrogenase of Aerobacter aerogenes. Studies of tertiary structure (1970), Biochim. Biophys. Acta, 206, 215-223.
[Hampton 1969] Hampton, A.; Brox, L.W.; Bayer, M. Analogs of inosine 5-phosphate with phosphorus-nitrogen and phosphorus-sulfur bonds. Binding and kinetic studies with inosine 5-phosphate dehydrogenase (1969), Biochemistry, 8, 2303-2311.
[Heyde 1976c] Heyde, E.; Morrison, J.F. Studies on inosine monophosphate dehydrogenase. An associating-dissociating system (1976), Biochim. Biophys. Acta, 429, 635-644.
[Magasanik 1957] Magasanik, B.; Moyed, H.S.; Gehring, L.B. Enzymes essential for the biosynthesis of nucleic acid guanine; inosine 5'-phosphate dehydrogenase of Aerobacter aerogenes (1957), J. Biol. Chem., 226, 339-350.
[Zhou 1997] Zhou, X.; Cahoon, M.; Rosa, P.; Hedstrom, L. Expression, purification, and characterization of inosine 5'-monophosphate dehydrogenase from Borrelia burgdorferi (1997), J. Biol. Chem., 35, 21977-21981.
[Zhang 1999] Zhang, R.G.; Evans, G.; Rotella, F.J.; Westbrook, E.M.; Beno, D.; Huberman, E; Joachimiak, A.; Collart, F.R. Characteristics and crystal structure of bacterial inosine-5'-monophosphate dehydrogenase (1999), Biochemistry, 38, 4691-4700.
[Goldstein 1999] Goldstein, B.M.; Colby, T.D. IMP dehydrogenase: Structural aspects of inhibitor binding (1999), Curr. Med. Chem., 6, 519-536.
[Hedstrom 1999] Hedstrom, L. IMP dehydrogenase: Mechanism of action and inhibition (1999), Curr. Med. Chem., 6, 545-560.
[Pimkin 2009a] Pimkin, M.; Markham, G. Inosine 5-monophosphate dehydrogenase (2009), Adv. Enzymol. Relat. Areas Mol. Biol., 76, 1-53.
[Hedstrom 2009] Hedstrom, L. IMP dehydrogenase: Structure, mechanism, and inhibition (2009), Chem. Rev., 109, 2903-2928.
[Shu 2008] Shu, Q.; Nair, V. Inosine monophosphate dehydrogenase (IMPDH) as a target in drug discovery (2008), Med. Res. Rev., 28, 219-232.
[Gollapalli 2010] Gollapalli, D.R.; Macpherson, I.S.; Liechti, G.; Gorla, S.K.; Goldberg, J.B.; Hedstrom, L. Structural determinants of inhibitor selectivity in prokaryotic IMP dehydrogenases (2010), Chem. Biol., 17, 1084-1091.
[Makowska-Grzyska 2012] Makowska-Grzyska, M.; Kim, Y.; Wu, R.; Wilton, R.; Gollapalli, D.R.; Wang, X.K.; Zhang, R.; Jedrzejczak, R.; Mack, J.C.; Maltseva, N.; Mulligan, R.; Binkowski, T.A.; Gornicki, P.; Kuhn, M.L.; Anderson, W.F.; Hedstrom, L.; Joachimiak, A. Bacillus anthracis inosine 5-monophosphate dehydrogenase in action: the first bacterial series of structures of phosphate ion-, substrate-, and product-bound complexes (2012), Biochemistry, 51, 6148-6163.
[Buey 2015] Buey, R.M.; Ledesma-Amaro, R.; Balsera, M.; de Pereda, J.M.; Revuelta, J.L. Increased riboflavin production by manipulation of inosine 5-monophosphate dehydrogenase in Ashbya gossypii (2015), Appl. Microbiol. Biotechnol., 99, 9577-9589.
[Makowska-Grzyska 2015a] Makowska-Grzyska, M.; Kim, Y.; Maltseva, N.; Osipiuk, J.; Gu, M.; Zhang, M.; Mandapati, K.; Gollapalli, D.R.; Gorla, S.K.; Hedstrom, L.; Joachimiak, A. A novel cofactor-binding mode in bacterial IMP dehydrogenases explains inhibitor selectivity (2015), J. Biol. Chem., 290, 5893-5911.
[Yu 2019] Yu, R.; Kim, Y.; Maltseva, N.; Braunstein, P.; Joachimiak, A.; Hedstrom, L. Oxanosine monophosphate is a covalent inhibitor of inosine 5'-monophosphate dehydrogenase (2019), Chem. Res. Toxicol., 32, 456-466 .
[Alexandre 2019] Alexandre, T.; Lupan, A.; Helynck, O.; Vichier-Guerre, S.; Dugue, L.; Gelin, M.; Haouz, A.; Labesse, G.; Munier-Lehmann, H. First-in-class allosteric inhibitors of bacterial IMPDHs (2019), Eur. J. Med. Chem., 167, 124-132 .
[Juvale 2019] Juvale, K.; Shaik, A.; Kirubakaran, S. Inhibitors of inosine 5'-monophosphate dehydrogenase as emerging new generation antimicrobial agents (2019), MedChemComm, 10, 1290-1301 .
[Buey 2017] Buey, R.M.; Fernandez-Justel, D.; Marcos-Alcalde, I.; Winter, G.; Gomez-Puertas, P.; de Pereda, J.M.; Luis Revuelta, J. A nucleotide-controlled conformational switch modulates the activity of eukaryotic IMP dehydrogenases (2017), Sci. Rep., 7, 2648 .